MNXR96560: reaction in the MetaNetX namespace

Reaction: CMP + Phosphatidyl 1D myo inositol = myo-inositol + 1,2-dihexadecanoyl-sn-glycero-3-CDP
Not balanced or not checked.
Compounds:
- CMP (MNXM1103302; chebi:60377), C9H12N3O8P, charge -2, SMILES NC1=NC(=O)N([C@@H]2O[C@H](COP(=O)([O-])[O-])[C@@H](O)[C@H]2O)C=C1
- Phosphatidyl 1D myo inositol (MNXM12646; biggM:ptd1ino160)
- myo-inositol (MNXM1105941; chebi:17268), C6H12O6, charge 0, SMILES O[C@H]1[C@H](O)[C@@H](O)[C@H](O)[C@@H](O)[C@H]1O
- 1,2-dihexadecanoyl-sn-glycero-3-CDP (MNXM1363966; chebi:77190), C44H79N3O15P2, charge -2, SMILES CCCCCCCCCCCCCCCC(=O)OC[C@H](COP(=O)([O-])OP(=O)([O-])OC[C@H]1O[C@@H](N2C=CC(N)=NC2=O)[C@H](O)[C@@H]1O)OC(=O)CCCCCCCCCCCCCCC

The same reaction in each source database:
- BiGG CDPPT160: CMP C9H12N3O8P + H+ + Phosphatidyl 1D myo inositol = CDP-1,2-dihexadecanoylglycerol + Myo-Inositol
